Automatic matches of the figure's words to Homo sapiens gene names (unchecked): ATP8A2, GSC, PRKAA1, PRKAA2, PRKAB1, PRKAB2, PRKAG1, PRKAG2, PRKAG3, DECR1

Caption: Schematic representation of the traditional and new glucose metabolism. (A) Traditional concept of glucose-dependent ATP production introduced by Warburg. The Warburg effect explains the role of glucose deprivation in cancer cell death as ATP depletion-mediated breakdown of cell homeostasis resulting in cell cycle arrest, protein aggregation, and autophagy activation. Recently, we proposed that the major metabolic pathway of ATP production in cancer cells is fatty acid oxidation (FAO) using fatty acids systemically supplied from the blood (Kim effect). (B) GSC are sensitive to glucose deprivation, which induces cell death by increasing ROS production through the downregulation of NADPH, resulting in decreased ATP production. (C) GIC did not show a decrease of ATP levels after glucose deprivation for 24 h. Although NADPH production was reduced by glucose deprivation through the depletion of PPP intermediates in both GIC and GSC, GIC did not show an increase in ROS levels mediated by a ROS tolerance mechanism such as the GSHR system. However, the exact mechanism of ROS tolerance in GIC remains to be elucidated (?)
Paper: Glucose Deprivation Induces Cancer Cell Death through Failure of ROS Regulation. Mingyu Kang, et al. Int J Mol Sci. 2023 Aug;24(15). PMC10418724, F7
Pathway figure: Traditional and new glucose metabolism
